Diaph3, Diaph2, Diaph1, Inf2 mouse PMID:21278336
Organism: Mus musculus
Type: Gene Ontology causal activity model

Activities:
1. activity of Diaph1 [direct assay: PMID 21278336]
   occurs in: podocyte [PMID 21278336]

2. activity of Diaph2 [direct assay: PMID 21278336]
   occurs in: podocyte [PMID 21278336]

3. activity of Diaph3 [direct assay: PMID 21278336]
   occurs in: podocyte [PMID 21278336]

4. activity of Inf2 [direct assay: PMID 21278336]
   occurs in: podocyte [PMID 21278336]

5. activity of Inf2 [direct assay: PMID 21278336]
   is causally upstream of or within actin nucleation [direct assay: PMID 21278336]

6. activity of Diaph1 [direct assay: PMID 21278336]
   is causally upstream of or within actin nucleation [direct assay: PMID 21278336]

7. activity of Diaph3 [direct assay: PMID 21278336]
   is causally upstream of or within actin nucleation [direct assay: PMID 21278336]

8. activity of Inf2 [direct assay: PMID 21278336]
   is causally upstream of or within gene expression [direct assay: PMID 21278336]

9. activity of Diaph1 [direct assay: PMID 21278336]
   is causally upstream of or within gene expression [direct assay: PMID 21278336]

10. activity of Diaph3 [direct assay: PMID 21278336]
   is causally upstream of or within gene expression [direct assay: PMID 21278336]

11. protein binding, enabled by Diaph1 [physical interaction: PMID 21278336]

12. protein binding, enabled by Diaph3 [physical interaction: PMID 21278336]

13. protein binding, enabled by Diaph2 [physical interaction: PMID 21278336]

14. protein binding, enabled by Inf2 [physical interaction: PMID 21278336]

Gene products: Diaph1, Diaph2, Diaph3, Inf2